Reactions and enzymes of one metabolic pathway
-  (EC 2.5.1); geranylgeranyl diphosphate synthase (EC 2.5.1.29) [Homo sapiens GGPS1; Mus musculus Ggps1; Saccharomyces cerevisiae S288C BTS1; Arabidopsis thaliana GGPPS1, GGPPS2, GGPP3, GGPP4, GGPP6, At2g18620, At3g14510, GGPPS9, At3g20160, At3g29430, At3g32040, SPS1]: (2E,6E)-farnesyl diphosphate + isopentenyl diphosphate = diphosphate + geranylgeranyl diphosphate
   note: natural substrates
   ids: KEGG R02061,R05555; MetaCyc FARNESYLTRANSTRANSFERASE-RXN,RXN0-5180; SABIO-RK 2078; BRENDA BR47565
- rubber cis-polyprenylcistransferase (EC 2.5.1.20): 3-methylbut-3-en-1-yl diphosphate + rubber = rubber + diphosphate
   note: natural substrates
   ids: MetaCyc RXN-9137
Gene names in square brackets are Swiss-Prot proteins with that EC number.

Pathway: rubber biosynthesis (MetaCyc pathway; reactions matched in BKMS-react)